Type: small molecule
Organism: Homo sapiens

Curated causal relations that act on it:
- TMLHE (Trimethyllysine dioxygenase, mitochondrial) down-regulates the quantity of [this small molecule] by chemical modification.
  Evidence (PMID 11431483; Homo sapiens): Epsilon-N-Trimethyllysine hydroxylase (EC ) is the first enzyme in the biosynthetic pathway of l-carnitine and catalyzes the formation of beta-hydroxy-N-epsilon-trimethyllysine from epsilon-N-trimethyllysine, a reaction dependent on alpha-ketoglutarate, Fe(2+), and oxygen.

Regulated entity: N(6),N(6),N(6)-trimethyl-L-lysine
Identifier: CHEBI:17311